Pathway figure: Effects of locomotion on bone marrow mesenchymal stem cell fate: insight into mechanical regulation and bone formation
Paper: The effects of locomotion on bone marrow mesenchymal stem cell fate: insight into mechanical regulation and bone formation. Yuanxiu Sun, et al. Cell Biosci. 2021;11:88. PMC8130302, F2
Candidate Homo sapiens genes, from OCR of the figure and alias matching: CTNNB1, LEF1, TCF7, NLK, ROR2, RHO
Candidate Mus musculus genes, from OCR of the figure and alias matching: Ctnnb1, Lef1, Tcf7, Nlk, Ror2, Rho

Caption: Signalling network of BMSCs under mechanical loading, especially the fluid shear stress (FSS). Mechanical cues could activate several signalling pathways including Wnt, BMP and IGF signalling. Both canonical (red arrowheads) and non-canonical Wnt (black arrowheads) pathways are activated under mechanical loading. In canonical Wnt signalling, DVL inhibits the phosphorylation of β-catenin induced by GSK-3β, which is also downstream to IGF proteins. On the other hand, binding of Wnt ligands to Frizzled and Ror2 co-receptor initiates non-canonical Wnt signalling. It subsequently activates RhoA/Rock signalling which interacts with BMP/Smad signalling through the regulation of YAP/TAZ pathway. Translocation of β-catenin and YAP/TAZ facilitates osteogenic differentiation and migration of BMSCs, respectively
